ST13: innate immunity interactions
Curated in InnateDB. Organism: Homo sapiens.

ST13 interacts with CXCR2 (physical association). anti bait coimmunoprecipitation, neutrophil, peripheral blood, PMID 11751889; affinity chromatography technology, PMID 11751889
ST13 interacts with ELAVL1 (physical association; ST13 rna). anti bait coimmunoprecipitation, epithelial cell, cervical cell line, PMID 19322201